Organism: Homo sapiens

Regulation collected from pathway and interaction resources:
1. AR (Androgen receptor) regulates transcription of [this gene product] [HTRIdb; PMID 20610535]
2. GLI1 (Transcription activator GLI1) induces transcription of [this gene product] [TFactS; PMID 19095649]
3. Binding partners, no direction known: EWSR1 [HPRD, SPIKE; PMID 16189514, 16713569]

Intercellular roles and location: intracellular

Target: RASL11B
Identifier: Q9BPW5
Protein name: Ras-like protein family member 11B